Reaction catalysed:
- D-glycero-beta-D-manno-heptose 1-phosphate + ATP + H(+) = ADP-D-glycero-beta-D-manno-heptose + diphosphate
Rhea reactions: D-glycero-beta-D-manno-heptose 1-phosphate + ATP + H(+) = ADP-D-glycero-beta-D-manno-heptose + diphosphate (RHEA:27465)
Pathways recorded on its proteins:
- Nucleotide-sugar biosynthesis; ADP-L-glycero-beta-D-manno-heptose biosynthesis; ADP-L-glycero-beta-D-manno-heptose from D-glycero-beta-D-manno-heptose 7-phosphate (399)
- Bacterial outer membrane biogenesis; LPS core biosynthesis (18)
- Bacterial outer membrane biogenesis; LOS core biosynthesis (3)

Swiss-Prot proteins (200 in 200 organisms):
- Acidiphilium cryptum (strain JF-5): hldE (A5FVE7)
- Actinobacillus pleuropneumoniae (Haemophilus pleuropneumoniae): hldE (Q8GLU7)
- Actinobacillus pleuropneumoniae serotype 5b (strain L20): hldE (A3MZC0)
- Actinobacillus succinogenes (strain ATCC 55618 / DSM 22257 / CCUG 43843 / 130Z): hldE (A6VP06)
- Aeromonas hydrophila subsp. hydrophila (strain ATCC 7966 / DSM 30187 / BCRC 13018 / CCUG 14551 / JCM 1027 / KCTC 2358 / NCIMB 9240 / NCTC 8049): hldE (A0KPL4)
- Aeromonas salmonicida (strain A449): hldE (A4SIG6)
- Alcanivorax borkumensis (strain ATCC 700651 / DSM 11573 / NCIMB 13689 / SK2): hldE (Q0VM60)
- Aliarcobacter butzleri (strain RM4018) (Arcobacter butzleri): hldE (A8EVR4)
- Aliivibrio fischeri (strain ATCC 700601 / ES114) (Vibrio fischeri): hldE (Q5E2L7)
- Aliivibrio fischeri (strain MJ11) (Vibrio fischeri): hldE (B5FB67)
- Aliivibrio salmonicida (strain LFI1238) (Vibrio salmonicida (strain LFI1238)): hldE (B6ELZ7)
- Alkalilimnicola ehrlichii (strain ATCC BAA-1101 / DSM 17681 / MLHE-1): hldE (Q0A4T7)
- Azorhizobium caulinodans (strain ATCC 43989 / DSM 5975 / JCM 20966 / LMG 6465 / NBRC 14845 / NCIMB 13405 / ORS 571): hldE (A8I5B0)
- Azotobacter vinelandii (strain DJ / ATCC BAA-1303): hldE (C1DGT9)
- Blochmanniella floridana: hldE (Q7VQQ6)
- Blochmanniella pennsylvanica (strain BPEN): hldE (Q493X3)
- Bordetella bronchiseptica (strain ATCC BAA-588 / NCTC 13252 / RB50) (Alcaligenes bronchisepticus): BB4463 (Q7WF17)
- Bradyrhizobium diazoefficiens (strain JCM 10833 / BCRC 13528 / IAM 13628 / NBRC 14792 / USDA 110): hldE (Q89HR3)
- Bradyrhizobium sp. (strain BTAi1 / ATCC BAA-1182): hldE (A5EN78)
- Bradyrhizobium sp. (strain ORS 278): hldE (A4YYB6)
- Campylobacter concisus (strain 13826): hldE (A7ZE26)
- Campylobacter curvus (strain 525.92): hldE (A7GZF6)
- Campylobacter fetus subsp. fetus (strain 82-40): hldE (A0RQR9)
- Campylobacter jejuni (strain RM1221): hldE (Q5HTW1)
- Campylobacter jejuni subsp. doylei (strain ATCC BAA-1458 / RM4099 / 269.97): hldE (A7H2L7)
- Campylobacter jejuni subsp. jejuni serotype O:2 (strain ATCC 700819 / NCTC 11168): hldE (Q6TG09)
- Campylobacter jejuni subsp. jejuni serotype O:23/36 (strain 81-176): hldE (A1W0D6)
- Campylobacter jejuni subsp. jejuni serotype O:6 (strain 81116 / NCTC 11828): hldE (A8FMK8)
- Caulobacter sp. (strain K31): hldE (B0T663)
- Caulobacter vibrioides (strain ATCC 19089 / CIP 103742 / CB 15) (Caulobacter crescentus): hldE (Q9A2C5)
- Chromohalobacter israelensis (strain ATCC BAA-138 / DSM 3043 / CIP 106854 / NCIMB 13768 / 1H11) (Chromohalobacter salexigens): hldE (Q1R1M6)
- Citrifermentans bemidjiense (strain ATCC BAA-1014 / DSM 16622 / JCM 12645 / Bem) (Geobacter bemidjiensis): hldE (B5EEZ1)
- Citrobacter koseri (strain ATCC BAA-895 / CDC 4225-83 / SGSC4696): hldE (A8APT1)
- Coxiella burnetii (strain Dugway 5J108-111): hldE (A9KDJ2)
- Coxiella burnetii (strain RSA 331 / Henzerling II): hldE (A9N9S2)
- Coxiella burnetii (strain RSA 493 / Nine Mile phase I): hldE (Q83B60)
- Cronobacter sakazakii (strain ATCC BAA-894) (Enterobacter sakazakii): hldE (A7MP93)
- Desulfatibacillum aliphaticivorans: hldE (B8FB71)
- Dichelobacter nodosus (strain VCS1703A): hldE (A5EWS4)
- Ectopseudomonas mendocina (strain ymp) (Pseudomonas mendocina): hldE (A4XPU9)
- Edwardsiella ictaluri (strain 93-146): hldE (C5BHH2)
- Enterobacter sp. (strain 638): hldE (A4WEI4)
- Erwinia tasmaniensis (strain DSM 17950 / CFBP 7177 / CIP 109463 / NCPPB 4357 / Et1/99): hldE (B2VGJ9)
- Escherichia coli (strain 55989 / EAEC): hldE (B7LGY7)
- Escherichia coli (strain ATCC 8739 / DSM 1576 / NBRC 3972 / NCIMB 8545 / WDCM 00012 / Crooks): hldE (B1IRR4)
- Escherichia coli (strain K12 / DH10B): hldE (B1XG57)
- Escherichia coli (strain K12 / MC4100 / BW2952): hldE (C4ZQW9)
- Escherichia coli (strain K12): hldE (P76658)
- Escherichia coli (strain SE11): hldE (B6I423)
- Escherichia coli (strain SMS-3-5 / SECEC): hldE (B1LF43)
- Escherichia coli (strain UTI89 / UPEC): hldE (Q1R6S9)
- Escherichia coli O127:H6 (strain E2348/69 / EPEC): hldE (B7UIW0)
- Escherichia coli O139:H28 (strain E24377A / ETEC): hldE (A7ZRT3)
- Escherichia coli O157:H7: hldE (Q7AAQ7)
- Escherichia coli O157:H7 (strain EC4115 / EHEC): hldE (B5YR91)
- Escherichia coli O17:K52:H18 (strain UMN026 / ExPEC): hldE (B7ND40)
- Escherichia coli O1:K1 / APEC: hldE (A1AFX4)
- Escherichia coli O45:K1 (strain S88 / ExPEC): hldE (B7MAC8)
- Escherichia coli O6:H1 (strain CFT073 / ATCC 700928 / UPEC): hldE (Q8FDH5)
- Escherichia coli O6:K15:H31 (strain 536 / UPEC): hldE (Q0TD55)
- Escherichia coli O7:K1 (strain IAI39 / ExPEC): hldE (B7NJR5)
- Escherichia coli O8 (strain IAI1): hldE (B7LZK1)
- Escherichia coli O81 (strain ED1a): hldE (B7N0K1)
- Escherichia coli O9:H4 (strain HS): hldE (A8A4K6)
- Escherichia fergusonii (strain ATCC 35469 / DSM 13698 / CCUG 18766 / IAM 14443 / JCM 21226 / LMG 7866 / NBRC 102419 / NCTC 12128 / CDC 0568-73): hldE (B7LQC9)
- Geobacter metallireducens (strain ATCC 53774 / DSM 7210 / GS-15): hldE (Q39X60)
- Geobacter sulfurreducens (strain ATCC 51573 / DSM 12127 / PCA): hldE (Q74BF6)
- Geotalea uraniireducens (strain Rf4) (Geobacter uraniireducens): hldE (A5G6F4)
- Gluconacetobacter diazotrophicus (strain ATCC 49037 / DSM 5601 / CCUG 37298 / CIP 103539 / LMG 7603 / PAl5): hldE (A9HDB1)
- Gluconobacter oxydans (strain 621H) (Gluconobacter suboxydans): hldE (Q5FS52)
- Granulibacter bethesdensis (strain ATCC BAA-1260 / CGDNIH1): hldE (Q0BUU1)
- Haemophilus ducreyi (strain 35000HP / ATCC 700724): hldE (Q7VM30)
- Haemophilus influenzae (strain 86-028NP): hldE (Q4QKN8)
- Haemophilus influenzae (strain ATCC 51907 / DSM 11121 / KW20 / Rd): hldE (O05074)
- Haemophilus influenzae (strain PittEE): hldE (A5UCC3)
- Haemophilus influenzae (strain PittGG): hldE (A5UEH8)
- Hahella chejuensis (strain KCTC 2396): hldE (Q2SN34)
- Halorhodospira halophila (strain DSM 244 / SL1) (Ectothiorhodospira halophila (strain DSM 244 / SL1)): hldE (A1WZB3)
- Helicobacter acinonychis (strain Sheeba): hldE (Q17WK1)
- Helicobacter hepaticus (strain ATCC 51449 / 3B1): hldE (Q7VFZ3)
- Helicobacter pylori (strain ATCC 700392 / 26695) (Campylobacter pylori): hldE (O25529)
- Helicobacter pylori (strain DSM 105292 / G27): hldE (B5Z7L8)
- Helicobacter pylori (strain HPAG1): hldE (Q1CT14)
- Helicobacter pylori (strain J99 / ATCC 700824) (Campylobacter pylori J99): hldE (Q9ZKZ0)
- Helicobacter pylori (strain P12): hldE (B6JM82)
- Helicobacter pylori (strain Shi470): hldE (B2USX2)
- Histophilus somni (strain 129Pt) (Haemophilus somnus): hldE (Q0I1X5)
- Hydrogenovibrio crunogenus (strain DSM 25203 / XCL-2) (Thiomicrospira crunogena): hldE (Q31IC2)
- Hyphomonas neptunium (strain ATCC 15444): hldE (Q0C190)
- Klebsiella pneumoniae subsp. pneumoniae (strain ATCC 700721 / MGH 78578): hldE (A6TE31)
- Klebsiella variicola (strain 342) (Klebsiella pneumoniae): hldE (B5XU40)
- Koribacter versatilis (strain Ellin345): hldE (Q1IJZ0)
- Magnetococcus marinus (strain ATCC BAA-1437 / JCM 17883 / MC-1): hldE (A0L7X0)
- Mannheimia succiniciproducens (strain KCTC 0769BP / MBEL55E): hldE (Q65T41)
- Marinobacter nauticus (strain ATCC 700491 / DSM 11845 / VT8) (Marinobacter aquaeolei): hldE (A1TYR4)
- Marinomonas sp. (strain MWYL1): hldE (A6W0Z9)
- Mesorhizobium japonicum (strain LMG 29417 / CECT 9101 / MAFF 303099) (Mesorhizobium loti (strain MAFF 303099)): hldE (Q98I54)
- Methylobacillus flagellatus (strain ATCC 51484 / DSM 6875 / VKM B-1610 / KT): hldE (Q1H3A0)
- Methylococcus capsulatus (strain ATCC 33009 / NCIMB 11132 / Bath): hldE (Q607M3)
- Nitratiruptor sp. (strain SB155-2): hldE (A6Q4Z6)
- Nitrobacter hamburgensis (strain DSM 10229 / NCIMB 13809 / X14): hldE (Q1QNS3)
- Nitrobacter winogradskyi (strain ATCC 25391 / DSM 10237 / CIP 104748 / NCIMB 11846 / Nb-255): hldE (Q3STQ8)
- Nitrosococcus oceani (strain ATCC 19707 / BCRC 17464 / JCM 30415 / NCIMB 11848 / C-107): hldE (Q3J7Y0)
- Paramagnetospirillum magneticum (strain ATCC 700264 / AMB-1) (Magnetospirillum magneticum): hldE (Q2W993)
- Parvibaculum lavamentivorans (strain DS-1 / DSM 13023 / NCIMB 13966): hldE (A7HUC7)
- Pasteurella multocida (strain Pm70): hldE (Q9CME6)
- Pectobacterium atrosepticum (strain SCRI 1043 / ATCC BAA-672) (Erwinia carotovora subsp. atroseptica): hldE (Q6D164)
- Pectobacterium carotovorum subsp. carotovorum (strain PC1): hldE (C6DDL3)
- Pelobacter propionicus (strain DSM 2379 / NBRC 103807 / OttBd1): hldE (A1AV12)
- Photobacterium profundum (strain SS9): hldE (Q6LUZ5)
- Photorhabdus laumondii subsp. laumondii (strain DSM 15139 / CIP 105565 / TT01) (Photorhabdus luminescens subsp. laumondii): hldE (Q7N0C3)
- Proteus mirabilis (strain HI4320): hldE (B4EW46)
- Pseudoalteromonas translucida (strain TAC 125): hldE (Q3IHX7)
- Pseudomonas aeruginosa (strain ATCC 15692 / DSM 22644 / CIP 104116 / JCM 14847 / LMG 12228 / 1C / PRS 101 / PAO1): hldE (Q9HUG9)
- Pseudomonas aeruginosa (strain LESB58): hldE (B7V388)
- Pseudomonas aeruginosa (strain UCBPP-PA14): hldE (Q02F21)
- Pseudomonas entomophila (strain DSM 28517 / CCUG 61470 / CECT 7985 / L48): hldE (Q1I411)
- Pseudomonas fluorescens (strain ATCC BAA-477 / NRRL B-23932 / Pf-5): hldE (Q4KJA9)
- Pseudomonas fluorescens (strain Pf0-1): hldE (Q3KJ28)
- Pseudomonas fluorescens (strain SBW25): hldE (C3KDB8)
- Pseudomonas paraeruginosa (strain DSM 24068 / PA7) (Pseudomonas aeruginosa (strain PA7)): hldE (A6VDB5)
- Pseudomonas putida (strain ATCC 47054 / DSM 6125 / CFBP 8728 / NCIMB 11950 / KT2440): hldE (Q88D93)
- Pseudomonas putida (strain ATCC 700007 / DSM 6899 / JCM 31910 / BCRC 17059 / LMG 24140 / F1): hldE (A5W9W6)
- Pseudomonas putida (strain GB-1): hldE (B0KL32)
- Pseudomonas putida (strain W619): hldE (B1J331)
- Pseudomonas savastanoi pv. phaseolicola (strain 1448A / Race 6) (Pseudomonas syringae pv. phaseolicola (strain 1448A / Race 6)): hldE (Q48P39)
- Pseudomonas syringae pv. syringae (strain B728a): hldE (Q4ZZ15)
- Pseudomonas syringae pv. tomato (strain ATCC BAA-871 / DC3000): hldE (Q87VF4)
- Psychromonas ingrahamii (strain DSM 17664 / CCUG 51855 / 37): hldE (A1SZY2)
- Rhodopseudomonas palustris (strain ATCC BAA-98 / CGA009): hldE (Q6N2R5)
- Rhodopseudomonas palustris (strain BisA53): hldE (Q07RN1)
- Rhodopseudomonas palustris (strain BisB18): hldE (Q219E2)
- Rhodopseudomonas palustris (strain BisB5): hldE (Q13AN7)
- Rhodopseudomonas palustris (strain HaA2): hldE (Q2IZP7)
- Rhodopseudomonas palustris (strain TIE-1): hldE (B3QJ47)
- Rhodospirillum rubrum (strain ATCC 11170 / ATH 1.1.1 / DSM 467 / LMG 4362 / NCIMB 8255 / S1): hldE (Q2RY67)
- Salmonella agona (strain SL483): hldE (B5F696)
- Salmonella arizonae (strain ATCC BAA-731 / CDC346-86 / RSK2980): hldE (A9MPW3)
- Salmonella choleraesuis (strain SC-B67): hldE (Q57JQ9)
- Salmonella dublin (strain CT_02021853): hldE (B5FHT5)
- Salmonella enteritidis PT4 (strain P125109): hldE (B5QZ36)
- Salmonella gallinarum (strain 287/91 / NCTC 13346): hldE (B5REF8)
- Salmonella heidelberg (strain SL476): hldE (B4TI51)
- Salmonella newport (strain SL254): hldE (B4T670)
- Salmonella paratyphi A (strain AKU_12601): hldE (B5BG11)
- Salmonella paratyphi A (strain ATCC 9150 / SARB42): hldE (Q5PC86)
- Salmonella paratyphi B (strain ATCC BAA-1250 / SPB7): hldE (A9N5X8)
- Salmonella paratyphi C (strain RKS4594): hldE (C0PYX3)
- Salmonella schwarzengrund (strain CVM19633): hldE (B4TVT4)
- Salmonella typhi: hldE (Q8XEW9)
- Salmonella typhimurium (strain LT2 / SGSC1412 / ATCC 700720): hldE (Q7CPR9)
- Serratia proteamaculans (strain 568): hldE (A8GJU3)
- Shewanella amazonensis (strain ATCC BAA-1098 / SB2B): hldE (A1S3I3)
- Shewanella baltica (strain OS155 / ATCC BAA-1091): hldE (A3D837)
- Shewanella baltica (strain OS185): hldE (A6WJS7)
- Shewanella baltica (strain OS195): hldE (A9L2P0)
- Shewanella baltica (strain OS223): hldE (B8EE43)
- Shewanella denitrificans (strain OS217 / ATCC BAA-1090 / DSM 15013): hldE (Q12RC7)
- Shewanella frigidimarina (strain NCIMB 400): hldE (Q07Y78)
- Shewanella halifaxensis (strain HAW-EB4): hldE (B0TTF2)
- Shewanella loihica (strain ATCC BAA-1088 / PV-4): hldE (A3QAN3)
- Shewanella oneidensis (strain ATCC 700550 / JCM 31522 / CIP 106686 / LMG 19005 / NCIMB 14063 / MR-1): hldE (Q8EAZ2)
- Shewanella pealeana (strain ATCC 700345 / ANG-SQ1): hldE (A8H086)
- Shewanella piezotolerans (strain WP3 / JCM 13877): hldE (B8CVJ1)
- Shewanella putrefaciens (strain CN-32 / ATCC BAA-453): hldE (A4Y9Z9)
- Shewanella sediminis (strain HAW-EB3): hldE (A8FZZ3)
- Shewanella sp. (strain ANA-3): hldE (A0KTG8)
- Shewanella sp. (strain MR-4): hldE (Q0HFL0)
- Shewanella sp. (strain MR-7): hldE (Q0HYC0)
- Shewanella sp. (strain W3-18-1): hldE (A1RGD1)
- Shigella boydii serotype 18 (strain CDC 3083-94 / BS512): hldE (B2U1F7)
- Shigella boydii serotype 4 (strain Sb227): hldE (Q31WY3)
- Shigella dysenteriae serotype 1 (strain Sd197): hldE (Q32BR2)
- Shigella flexneri: hldE (Q7UBI8)
- Shigella flexneri serotype 5b (strain 8401): hldE (Q0T0L1)
- Shigella sonnei (strain Ss046): hldE (Q3YXJ0)
- Sodalis glossinidius (strain morsitans): hldE (Q2NWD9)
- Streptomyces coelicolor (strain ATCC BAA-471 / A3(2) / M145): hldE (Q9Z5B5)
- Stutzerimonas stutzeri (strain A1501) (Pseudomonas stutzeri): hldE (A4VR47)
- Sulfurimonas denitrificans (strain ATCC 33889 / DSM 1251) (Thiomicrospira denitrificans (strain ATCC 33889 / DSM 1251)): hldE (Q30T22)
- Syntrophotalea carbinolica (strain DSM 2380 / NBRC 103641 / GraBd1) (Pelobacter carbinolicus): hldE (Q3A526)
- Trichlorobacter lovleyi (strain ATCC BAA-1151 / DSM 17278 / SZ) (Geobacter lovleyi): hldE (B3E5M9)
- Vibrio atlanticus (strain LGP32) (Vibrio splendidus (strain Mel32)): hldE (B7VIX1)
- Vibrio campbellii (strain ATCC BAA-1116): hldE (A7MWN3)
- Vibrio cholerae serotype O1 (strain ATCC 39541 / Classical Ogawa 395 / O395): hldE (A5F5J2)
- Vibrio cholerae serotype O1 (strain M66-2): hldE (C3LQY0)
- Vibrio parahaemolyticus serotype O3:K6 (strain RIMD 2210633): hldE (Q87SJ9)
- Vibrio vulnificus (strain CMCP6): hldE (Q8DEH7)
- Vibrio vulnificus (strain YJ016): hldE (Q7MNY3)
- Wolinella succinogenes (strain ATCC 29543 / DSM 1740 / CCUG 13145 / JCM 31913 / LMG 7466 / NCTC 11488 / FDC 602W) (Vibrio succinogenes): hldE (Q7M9U1)
- Yersinia enterocolitica serotype O:8 / biotype 1B (strain NCTC 13174 / 8081): hldE (A1JQV6)
- Yersinia pestis: hldE (Q8ZI60)
- Yersinia pestis (strain Pestoides F): hldE (A4THT9)
- Yersinia pestis bv. Antiqua (strain Angola): hldE (A9R7D5)
- Yersinia pestis bv. Antiqua (strain Antiqua): hldE (Q1C374)
- Yersinia pestis bv. Antiqua (strain Nepal516): hldE (Q1CMD4)
- Yersinia pseudotuberculosis serotype I (strain IP32953): hldE (Q665V3)
- Yersinia pseudotuberculosis serotype IB (strain PB1/+): hldE (B2K2H4)
- Yersinia pseudotuberculosis serotype O:1b (strain IP 31758): hldE (A7FE79)
- Yersinia pseudotuberculosis serotype O:3 (strain YPIII): hldE (B1JM26)

This is EC 2.7.7.70, D-glycero-beta-D-manno-heptose 1-phosphate adenylyltransferase.
Other names: D-glycero-D-manno-heptose-1beta-phosphate adenylyltransferase
Class: Transferases (EC 2.-.-.-) > Transferring phosphorus-containing groups (EC 2.7.-.-) > Nucleotidyltransferases (EC 2.7.7.-)
Comments:
- The bifunctional protein hldE includes D-glycero-beta-D-manno-heptose-7-phosphate kinase and D-glycero-beta-D-manno-heptose 1-phosphate adenylyltransferase activity (cf. EC 2.7.1.167).
- The enzyme is involved in biosynthesis of ADP-L-glycero-beta-D-manno-heptose, which is utilized for assembly of the lipopolysaccharide inner core in Gram-negative bacteria.
